# SPNS1
Organism: Homo sapiens
Identifier: Q9H2V7
Protein name: Protein spinster homolog 1

Regulation collected from pathway and interaction resources:
1. YY1 (Transcriptional repressor protein YY1) represses transcription of SPNS1 [HOCOMOCO, ORegAnno, DoRothEA confidence A; PMID 22951020]

Intercellular roles and location: intracellular, receptor, transmembrane